Organism: Thermotoga petrophila RKU-1
Source: RegPrecise 3
Regulator type: RNA regulatory element
Size: 2 genes in 1 operons
Method: comparative genomics reconstruction; positions are relative to the first gene's start codon

Regulated operons:
- rplJ-rplL. Element: TCGAAAACTCAATAA... at -136 (score 40.2). Genes: rplJ (Tpet_0464): LSU ribosomal protein L10p (P0); rplL (Tpet_0463): LSU ribosomal protein L7/L12 (P1/P2).

Regulon: L10_leader regulon
Biological process: Ribosome biogenesis
Regulator family: RF00557
Regulog: L10_leader - Thermotogales
